Curated chemical-gene interactions, Comparative Toxicogenomics Database
Organism: Cricetulus griseus

The compound results in increased expression of mRNA:
- MT2 (PMID 15965962)

Compound: HEPES (MeSH D006531)
